MNXR145859: (S)-limonene 6-monooxygenase

Reaction: (1S,5R)-carveol + an oxidized flavin + H2O = (4S)-limonene + a reduced flavin + O2
Not balanced or not checked.
Compounds:
- (1S,5R)-carveol (MNXM1371224; chebi:15389), C10H16O, charge 0, SMILES C=C(C)[C@@H]1CC=C(C)[C@@H](O)C1
- an oxidized flavin (MNXM729100; chebi:60531), C12H8N4O2*, charge -1, SMILES [*]N1C2=CC(C)=C(C)C=C2N=C2C(=O)[N-]C(=O)N=C21
- H2O (WATER; mnx:WATER), H2O, charge 0, SMILES [H]O[H]
- (4S)-limonene (MNXM1372148; chebi:15383), C10H16, charge 0, SMILES C=C(C)[C@@H]1CC=C(C)CC1
- a reduced flavin (MNXM728238; chebi:62787), C12H11N4O2*, charge 0, SMILES [*]N1C2=CC(C)=C(C)C=C2NC2=C1NC(=O)NC2=O
- O2 (MNXM735438; chebi:15379), O2, charge 0, SMILES O=O
EC numbers: 1.14.14.51 ((S)-limonene 6-monooxygenase)

The same reaction in each source database:
- MetaCyc --LIMONENE-6-MONOOXYGENASE-RXN: (4S)-limonene + dioxygen + a reduced [NADPH-hemoprotein reductase] => (-)-trans-carveol + H2O + an oxidized [NADPH-hemoprotein reductase]
